Organism: Homo sapiens
Type: transporter
Location: Membrane; Multi-pass membrane protein
General function: Involved in urea transmembrane transporter activity
Specific function: Specialized low-affinity urea transporter. Mediates urea transport in erythrocytes.
Domains: UT (PF03253)

Associated metabolites:
Urea (PMID 9019665, 7797558)

Gene Ontology:
Biological process: ammonium transmembrane transport
Cellular component: integral to plasma membrane
Component: integral to membrane; intrinsic to membrane; membrane part; cell part
Function: amide transmembrane transporter activity; urea transmembrane transporter activity; transporter activity; transmembrane transporter activity; substrate-specific transmembrane transporter activity
Molecular function: ammonium transmembrane transporter activity; urea transmembrane transporter activity; water transmembrane transporter activity
Process: amide transport; urea transport; establishment of localization; transport

References:
PMID 14702039, PMID 15489334, PMID 7989337, PMID 8573795, PMID 9215669, PMID 10514515, PMID 10942407, PMID 10644814

Protein: Urea transporter 1 (gene SLC14A1, UniProt Q13336, HMDBP02907, locus 18q11-q12); also called Solute carrier family 14 member 1, Urea transporter, erythrocyte